Glycogen biosynthesis in Salmonella dublin (strain CT_02021853)

Class: Glycan biosynthesis

Member: Glycogen synthase, gene glgA (SeD_A3905), UniProt B5FKF4, EC 2.4.1.21
  [(1->4)-alpha-D-glucosyl](n) + ADP-alpha-D-glucose = [(1->4)-alpha-D-glucosyl](n+1) + ADP + H(+) [RHEA:18189]
  Function: Synthesizes alpha-1,4-glucan chains using ADP-glucose.
  Evidence for the pathway: by sequence model
Member: Glucose-1-phosphate adenylyltransferase, gene glgC (SeD_A3906), UniProt B5FKF5, EC 2.7.7.27
  alpha-D-glucose 1-phosphate + ATP + H(+) = ADP-alpha-D-glucose + diphosphate [RHEA:12120]
  Regulation: Allosterically activated by fructose-1,6-bisphosphate (F16BP) and inhibited by AMP.
  Function: Involved in the biosynthesis of ADP-glucose, a building block required for the elongation reactions to produce glycogen. Catalyzes the reaction between ATP and alpha-D-glucose 1-phosphate (G1P) to produce pyrophosphate and ADP-Glc.
  Evidence for the pathway: by sequence model
